A KEGG ortholog group

[Reactions catalysed]
- 5,10-Methylenetetrahydrofolate + NAD+ <=> 5,10-Methenyltetrahydrofolate + NADH (R01218)

[Pathways]
- One carbon pool by folate (map00670)
- Metabolic pathways (map01100)

[Functional classification]
- Enzymes > 1. Oxidoreductases > 1.5  Acting on the CH-NH group of donors > 1.5.1  With NAD+ or NADP+ as acceptor > 1.5.1.15  this ortholog

This ortholog is methylenetetrahydrofolate dehydrogenase (NAD+).
KEGG ortholog K00295
Symbol: MTD1
EC: 1.5.1.15

[Genes in model organisms]
- Saccharomyces cerevisiae (budding yeast): MTD1
- Schizosaccharomyces pombe (fission yeast): mtd1

[Cross-references]
- COG: COG0190
- GO: 0004487

[References]
- West MG et al. Cloning and characterization of the Saccharomyces cerevisiae gene encoding NAD-dependent 5,10-methylenetetrahydrofolate dehydrogenase. J Biol Chem 268:153-60 (1993) PMID:8416923
